Pathway figure: Pembrolizumab in unresectable or metastatic MSI-high colorectal cancer: safety and efficacy
Paper: Pembrolizumab in unresectable or metastatic MSI-high colorectal cancer: safety and efficacy. Marc T Roth, et al. Expert Rev Anticancer Ther. ;21(2):229-238. PMC8118165, F1
Text mining of the figure suggests these Homo sapiens genes: CD80, CD86, CD28, LAG3, CTNNB1

Caption: Abbreviations: MSI-H, microsatellite instability-high; CRC, colorectal cancer; TIL, tumor-infiltrating lymphocyte, MAPK, mitogen-activated protein kinase; LAG-3, lymphocyte-activation gene 3; TIM-3, T-cell immunoglobulin, and mucin domain-3; PD-1, programmed cell death protein 1; PD-L1 programmed death-ligand; CTLA-4, cytotoxic T-lymphocyte-associated protein 4; MHC, major histocompatibility complex
